IME4 (SGD:S000003160)
Organism: Saccharomyces cerevisiae S288C
Type: Gene Ontology causal activity model

Annotated activities:
- IME4 has mRNA m(6)A methyltransferase activity [PMID 12384598]
- IME4 acts in meiotic cell cycle [PMID 22685417]
- IME4 acts in negative regulation of pseudohyphal growth [PMID 22685417]
- IME4 acts in meiotic DNA replication initiation [PMID 31363087]
Other statements:
- IME4 (part of RNA N6-methyladenosine methyltransferase complex) [PMID 22685417]